MNXR185121: reaction in the MetaNetX namespace

Reaction: S-adenosyl-L-homocysteine (MNXM1102167) + 4-Methoxyflavanones (MNXM731223) = S-adenosyl-L-methionine (MNXM1363767) + a 4'-hydroxyflavanone (MNXM742337)
Not balanced or not checked.

The same reaction in each source database:
- ModelSEED rxn43386: S-Adenosyl-L-methionine + 4prime-Hydroxyflavanones = S-Adenosyl-homocysteine + H+ + 4-Methoxyflavanones
